AraR regulon
Bacillus pumilus SAFR-032, RegPrecise 3

Biological process: Arabinose utilization
Effector: Arabinose
Regulator family: GntR/Others
Regulator locus tag: BPUM_2330
Regulog: AraR - Bacillales
Regulator type: Transcription factor
Regulation mode: repressor
Size: 5 genes in 2 operons
Method: comparative genomics reconstruction; positions are relative to the first gene's start codon

Regulated operons:
Operon araK-araD-araA-araE
  Site: ACATATGTACGTACAAATAT at -102 (score 6.1)
  araK (BPUM_2329): Ribulokinase (EC 2.7.1.16)
  araD (BPUM_2328): L-ribulose-5-phosphate 4-epimerase (EC 5.1.3.4)
  araA (BPUM_2327): L-arabinose isomerase (EC 5.3.1.4)
  araE (BPUM_2326): L-arabinose-proton symporter
Operon araR
  Site: ATATTTGTACGTACATATGT at -191 (score 6.1)
  araR (BPUM_2330): Transcriptional repressor of arabinoside utilization, GntR family
